Organism: Saccharomyces cerevisiae S288C
Source: YeastPathways SGD 22.5

Steps:
1. S-adenosyl-L-methionine + H+ => CO2 + S-adenosyl 3-(methylthio)propylamine (EC 4.1.1.50)
   enzyme: S-adenosylmethionine decarboxylase, encoded by SPE2 (YOL052C); activated by putrescine; inhibited by methylglyoxalbis(guanylhydrazone), brocresine, S-adenosyl 3-(methylthio)propylamine (competitive), semicarbazide; Km S-adenosyl-L-methionine 90 µM; evidence: experimental, PMID 11526206, 1108876, 2266128, 7929015
2. putrescine + S-adenosyl 3-(methylthio)propylamine => H+ + spermidine + S-methyl-5'-thioadenosine (EC 2.5.1.16)
   enzyme: spermidine synthase, encoded by SPE3 (YPR069C); evidence: experimental, PMID 9725830, 9073064

Genes (2): SPE2, SPE3

This is the pathway spermidine biosynthesis I

Identifier: BSUBPOLYAMSYN-PWY
Synonyms: arginine degradation to spermidine; spermidine biosynthesis
Pathway class: Spermidine Biosynthesis
Part of: superpathway of methionine salvage pathway; superpathway of polyamine biosynthesis
Linked pathways: S-adenosyl-L-methionine -> S-adenosyl-L-methionine biosynthesis; S-methyl-5'-thioadenosine -> methionine salvage pathway; spermidine -> spermine biosynthesis; putrescine -> putrescine biosynthesis III
